Caption: Schematic showing signal transduction pathways mediated by environmental stresses such as lipopolysaccharide (LPS), cytokines, hyperoxia and irradiation (UV). The transmission of the signalling cascade across the membrane (gray 'bridge' shape) is associated with the activation of upstream kinases. Small G- protein-coupled proteins, such as PAK and RAC, mediate the activation of MAPK kinase kinase (MEKK) or NF-κB inducing kinase (NIK). The pathway then bifurcates into two branches: the p38 mitogen-activated protein kinase (MAPK) pathway and the IκB/NF-κB pathway. One pathway activates IκB kinase (IKK), thereby leading to IκB phosphorylation/degradation and subsequently allowing NF-κB complex to translocate to the nucleus and promote gene expression. The other pathway involves the phosphorylation of MAPK kinase (MKK), which phosphorylates and activates MAPK (p38). This pathway is selectively blocked by the pyridinyl imidazole SB-203580. The activation of the MAPK pathway regulates the downstream activation of MAPK activating kinase (MAPKAP-K2), which phosphorylates the small heat-shock protein 27 (Hsp27) and activates the stability of transcripts of cytokines bearing the AU-rich element (ARE). The antioxidant N-acetyl-L-cysteine (NAC) provides cysteine that feeds into the biosynthetic machinery, allowing the formation of glutathione (GSH) by the action of the rate-limiting enzyme, γ-glutamylcysteine synthetase (γ-GCS). The activity of γ-GCS is irreversibly blocked by L-buthionine-(S,R)-sulfoximine (BSO). GSH is broken down to cysteine by the action of γ-glutamyl transpeptidase (γ-GT), a membrane-bound enzyme. Redox regulation of the MAPK pathway mediated by NAC is likely to implicate the blockading of the upstream kinase that leads to phosphorylation and activation of p38/(reactivating kinase, RK).
Paper: Oxygen-sensing mechanisms and the regulation of redox-responsive transcription factors in development and pathophysiology. John J Haddad. Respir Res. 2002;3(1):26-26. PMC150511, F7
Pathway figure: Schematic showing signal transduction pathways mediated by environmental stresses such as lipopolysaccharide (LPS), cytokines, hyperoxia and irradiation (UV)
